A biosynthetic gene cluster
Organism: Streptomyces collinus Tu 365 (NCBI taxon 1214242)
Biosynthetic class: NRPS, Type I; PKS, Type I
Locus: AM746336.1, positions 23875-103763. Evidence linking the locus to the compound: Knock-out studies
Annotation: completeness complete, quality questionable.

Genes, in cluster order
- kirP (CAN89630.1; 251 aa, - strand): Sfp-type phosphopantetheinyl transferase. predicted role: biosynthetic, additional; domain order ACPS; EC 2.7.8.-
- kirAI (CAN89631.1; 1993 aa, + strand): putative polyketide synthase. predicted role: biosynthetic; domain order PP-binding - PKS_KS(Trans-AT-KS) - PKS_DHt - PKS_KR - PKS_PP - PKS_KS(Trans-AT-KS)
- kirAII (CAN89632.1; 4384 aa, + strand): putative polyketide synthase. predicted role: biosynthetic; domain order PKS_DHt - ACP - PKS_KR - PKS_KS(Trans-AT-KS) - PKS_DHt - PKS_KR - cMT - PP-binding - PKS_KS(Trans-AT-KS) - PKS_DHt - PKS_KR - PP-binding - PKS_KS(Trans-AT-KS) - Trans-AT_docking - PKS_PP
- kirAIII (CAN89633.1; 1550 aa, + strand): putative hybrid non-ribosomal peptide synthetase/polyketide synthase. predicted role: biosynthetic; domain order Condensation_LCL - AMP-binding - ACP - PKS_KS(Trans-AT-KS)
- kirAIV (CAN89634.1; 6398 aa, + strand): putative polyketide synthase. predicted role: biosynthetic; domain order PKS_DH2 - PKS_KR - PKS_PP - PKS_KS(Trans-AT-KS) - PKS_DH2 - PKS_KR - cMT - PKS_PP - PKS_KS(Trans-AT-KS) - PKS_DHt - PP-binding - PKS_KS(Trans-AT-KS) - Trans-AT_docking - PKS_KR - ACP - PKS_KS(Trans-AT-KS) - Trans-AT_docking - PKS_KR - PP-binding - PKS_KS(Trans-AT-KS)
- kirAV (CAN89635.1; 2286 aa, + strand): putative polyketide synthase. predicted role: biosynthetic; domain order PKS_DH2 - ACP - PKS_KR - PKS_KS(Trans-AT-KS) - PKS_DH - PKS_KR - PKS_PP - PKS_Docking_Cterm
- kirAVI (CAN89636.1; 2898 aa, + strand): cis-AT type-I polyketide synthase. predicted role: biosynthetic; domain order PKS_Docking_Nterm - PKS_KS(Modular-KS) - PKS_AT - PKS_DH - PKS_KR - PKS_PP - PKS_KS(Modular-KS) - PKS_AT - ACP
- kirHI (CAN89637.1; 282 aa, + strand): Dieckmann cyclase
- kirB (CAN89638.1; 1033 aa, + strand): putative non-ribosomal peptide synthetase. predicted role: biosynthetic; domain order Condensation_LCL - AMP-binding - PCP
- kirCI (CAN89639.1; 1078 aa, + strand): discrete acyl transferase, specific for malonyl-CoA. predicted role: biosynthetic; domain order PKS_AT - PKS_AT
- kirOI (CAN89640.1; 399 aa, + strand): Cytochrome-P450 hydroxylase. predicted role: biosynthetic, additional; domains p450
- kirD (CAN89641.1; 139 aa, + strand): Aspartate-1-decarboxylase precursor
- kirM (CAN89642.1; 318 aa, + strand): SAM-dependent methyltransferase. predicted role: biosynthetic, additional; domain order oMT; EC 2.1.1.-
- kirCII (CAN89643.1; 445 aa, + strand): discrete acyltransferase, specific for ethylmalonyl-CoA. predicted role: biosynthetic; domain order PKS_AT
- kirHII (CAN89644.1; 185 aa, - strand): hypothetical protein
- kirHIII (CAN89645.1; 110 aa, - strand): hypothetical protein
- kirTI (CAN89646.1; 300 aa, - strand): putative major facilitator family transporter. predicted role: transport
- kirTII (CAN89647.1; 248 aa, - strand): putative major facilitator family transporter. predicted role: transport
- kirRI (CAN89648.1; 104 aa, - strand): putative TetR family transcriptional regulator
- kirRII (CAN89649.1; 119 aa, - strand): putative TetR family transcriptional regulator. predicted role: regulatory
- kirOII (CAN89650.1; 405 aa, + strand): Cytochrome-P450 hydroxylase. predicted role: biosynthetic, additional; domains p450
- kirHIV (CAN89651.1; 260 aa, + strand): hypothetical protein
- kirHVI (CAN89652.1; 131 aa, + strand): PhyH family dioxygenase
- kirN (CAN89653.1; 455 aa, + strand): putative crotonyl-CoA reductase. predicted role: biosynthetic, additional; domain order PKS_ER; EC 1.1.1.1
- kirHVI (CAN89654.1; 281 aa, + strand): hypothetical protein. predicted role: biosynthetic, additional; domains PhyH
- kirE (CAN89655.1; 169 aa, - strand): putative GNAT family acetyltransferase

Assembly line
Module 0 on kirAI (PKS trans at): ketosynthase - ACP
Module 1 on kirAI (PKS trans at): ketosynthase - ketoreductase - dehydratase - ACP
Module 2 on kirAI, kirAII (PKS trans at): ketosynthase - ketoreductase (stereochemistry A) - dehydratase - ACP
Module 3 on kirAII (PKS trans at): ketosynthase - ketoreductase (stereochemistry B) - methyltransferase - ACP
Module 4 on kirAII (PKS trans at): ketosynthase - ketoreductase (stereochemistry A) - ACP
Module 5 on kirAII (PKS trans at): ketosynthase - ACP
Module 6 on kirAIII (NRPS type1): condensation (LCL) - adenylation selecting glycine [Structure-based inference]
Module 7 on kirAIII, kirAIV (PKS trans at): ketosynthase - ketoreductase (stereochemistry B) - dehydratase - ACP
Module 8 on kirAIV (PKS trans at): ketosynthase - ketoreductase (stereochemistry A) - dehydratase - methyltransferase - ACP
Module 9 on kirAIV (PKS trans at): ketosynthase - ACP
Module 10 on kirAIV (PKS trans at): ketosynthase - ketoreductase (stereochemistry B) - ACP
Module 11 on kirAIV (PKS trans at): ketosynthase - ketoreductase (stereochemistry A) - ACP
Module 12 on kirAIV, kirAV (PKS trans at): ketosynthase - ketoreductase (stereochemistry A) - dehydratase - ACP
Module 13 on kirAV (PKS trans at): ketosynthase - ketoreductase (stereochemistry A) - dehydratase - ACP
Module 14 on kirAVI (PKS modular): ketosynthase - acyltransferase - ketoreductase (stereochemistry A) - dehydratase - ACP
Module 15 on kirAVI (PKS modular): ketosynthase - acyltransferase - ACP
Module 16 on kirB (NRPS type1): condensation (LCL) - adenylation selecting beta-alanine [Structure-based inference]

References: PMID 4554808, PMID 4373734, PMID 18291322, PMID 21513880, PMID 19609288, PMID 21401713, PMID 23828654, doi:10.1002/mrc.1260270807

This cluster makes kirromycin (MIBiG BGC0001070).

Compounds
- kirromycin: also called delvomycin, mocimycin; C43H60N2O12, 796.4146 Da; class Linear polyketide; moieties tetrahydrofuran, pyridone; SMILES CC[C@H](C(=O)NC/C=C/C=C(\C)/[C@H]([C@@H](C)[C@H]1[C@H]([C@H]([C@H](O1)/C=C/C=C/C=C(\C)/C(=O)C2=C(C=CNC2=O)O)O)O)OC)[C@@]3([C@@H]([C@@H](C([C@@H](O3)/C=C/C=C\C)(C)C)O)O)O; bioactivity: antibacterial, inhibitor; structure evidence: NMR [doi:10.1002/mrc.1260270807]; database ids pubchem:54697674, npatlas:NPA024864, chemspider:4883396